Pathway: L-methionine biosynthesis via salvage pathway
Organism: Leptospira borgpetersenii serovar Hardjo-bovis (strain L550)

Class: Amino-acid biosynthesis

Sub-pathway: L-methionine from S-methyl-5-thio-alpha-D-ribose 1-phosphate
Step 1 of 6: Methylthioribose-1-phosphate isomerase, gene mtnA (LBL_1024), UniProt Q053E2, EC 5.3.1.23
  5-(methylsulfanyl)-alpha-D-ribose 1-phosphate = 5-(methylsulfanyl)-D-ribulose 1-phosphate [RHEA:19989]
  Function: Catalyzes the interconversion of methylthioribose-1-phosphate (MTR-1-P) into methylthioribulose-1-phosphate (MTRu-1-P).
  Evidence for the pathway: by sequence model
Step 2 of 6: Methylthioribulose-1-phosphate dehydratase, gene mtnB (LBL_4232), UniProt Q04WK2, EC 4.2.1.109
  5-(methylsulfanyl)-D-ribulose 1-phosphate = 5-methylsulfanyl-2,3-dioxopentyl phosphate + H2O [RHEA:15549]
  Cofactors: Zn(2+)
  Evidence for the pathway: by sequence model
Step 3 of 6: Enolase-phosphatase E1, gene mtnC (LBL_2200), UniProt Q04Z87, EC 3.1.3.77
  5-methylsulfanyl-2,3-dioxopentyl phosphate + H2O = 1,2-dihydroxy-5-(methylsulfanyl)pent-1-en-3-one + phosphate [RHEA:21700]
  Cofactors: Mg(2+)
  Evidence for the pathway: by sequence model
Step 4 of 6: Enolase-phosphatase E1, gene mtnC (LBL_2200), UniProt Q04Z87, EC 3.1.3.77
  5-methylsulfanyl-2,3-dioxopentyl phosphate + H2O = 1,2-dihydroxy-5-(methylsulfanyl)pent-1-en-3-one + phosphate [RHEA:21700]
  Cofactors: Mg(2+)
  Evidence for the pathway: by sequence model
Step 5 of 6: Acireductone dioxygenase, gene mtnD (LBL_4233), UniProt Q04WK1, EC 1.13.11.54, 1.13.11.53
  1,2-dihydroxy-5-(methylsulfanyl)pent-1-en-3-one + O2 = 3-(methylsulfanyl)propanoate + CO + formate + 2 H(+) [RHEA:14161]
  1,2-dihydroxy-5-(methylsulfanyl)pent-1-en-3-one + O2 = 4-methylsulfanyl-2-oxobutanoate + formate + 2 H(+) [RHEA:24504]
  Cofactors: Fe(2+), Ni(2+)
  Evidence for the pathway: by sequence model
